A KEGG module

Reaction steps
1) dTDP-4-oxo-6-deoxy-D-glucose => dTDP-3-oxo-6-deoxy-D-glucose. dTDP-4-oxo-6-deoxy-D-glucose <=> dTDP-3-oxo-6-deoxy-D-glucose (R06424, EC 5.3.2.4); catalysed by TDP-4-oxo-6-deoxy-alpha-D-glucose-3,4-oxoisomerase (tyl1a, K19853).
2) dTDP-3-oxo-6-deoxy-D-glucose => dTDP-3-amino-3,6-dideoxy-D-glucose. dTDP-3-oxo-6-deoxy-D-glucose + L-Glutamate <=> dTDP-3-amino-3,6-dideoxy-D-glucose + 2-Oxoglutarate (R06423, EC 2.6.1.89); catalysed by dTDP-3-amino-3,6-dideoxy-alpha-D-glucopyranose transaminase (tylB, K19854).
3) dTDP-3-amino-3,6-dideoxy-D-glucose => dTDP-D-mycaminose. dTDP-3-amino-3,6-dideoxy-D-glucose + 2 S-Adenosyl-L-methionine <=> dTDP-D-mycaminose + 2 S-Adenosyl-L-homocysteine + 2 H+ (R06439, EC 2.1.1.235); catalysed by dTDP-3-amino-3,6-dideoxy-alpha-D-glucopyranose N,N-dimethyltransferase (tylMI, K13307).

Required orthologs, block by block
1) TDP-4-oxo-6-deoxy-alpha-D-glucose-3,4-oxoisomerase (tyl1a, K19853)
2) dTDP-3-amino-3,6-dideoxy-alpha-D-glucopyranose transaminase (tylB, K19854)
3) dTDP-3-amino-3,6-dideoxy-alpha-D-glucopyranose N,N-dimethyltransferase (tylMI, K13307)

Logical definition
K19853 K19854 K13307

Name of this module: dTDP-D-mycaminose biosynthesis
KEGG module M00796
Class: Pathway modules > Biosynthesis of terpenoids and polyketides > Polyketide sugar unit biosynthesis

Pathways
Polyketide sugar unit biosynthesis (map00523)
Metabolic pathways (map01100)
Biosynthesis of secondary metabolites (map01110)
Biosynthesis of nucleotide sugars (map01250)

Reaction modules
RM035  Transamination and N,N-dimethylation in polyketide biosynthesis
